MIBiG BGC0002083: gladiofungin A, gladiofungin B

Organism: Burkholderia gladioli (NCBI taxon 28095)
Biosynthetic class: PKS, Trans-AT type I
Locus: WITE01000004.1, positions 1150314-1205481. Evidence linking the locus to the compound: Knock-out studies
Annotation: completeness complete, quality questionable.

Compounds
- gladiofungin A: C27H39NO8, 505.2676 Da; SMILES CC1=C(C(=O)CCCCCCCC/C=C/[C@H](C)C(=O)C[C@H](O)CC2CC(=O)NC(=O)C2)C(=O)OC1O; bioactivity: antifungal, cytotoxic; structure evidence: NMR; Mass spectrometry; database ids npatlas:NPA031554
- gladiofungin B: SMILES CC1=C(C(=O)CCCCCC/C=C/C=C/[C@H](C)C(=O)C[C@H](O)CC2CC(=O)NC(=O)C2)C(=O)OC1O; database ids npatlas:NPA031555

Genes, in cluster order
- aldA_1 (LvStA_05064, KAF1058469.1; 505 aa, - strand): putative aldehyde dehydrogenase AldA. predicted role: biosynthetic, additional; domains Aldedh; EC 1.2.1.3
- LvStA_05065 (KAF1058470.1; 290 aa, - strand): 2-(hydroxymethyl)glutarate dehydrogenase. predicted role: biosynthetic, additional; domains 2-Hacid_dh_C; EC 1.1.1.291
- cmpR_9 (LvStA_05066, KAF1058471.1; 302 aa, + strand): HTH-type transcriptional activator CmpR. predicted role: regulatory
- yfmJ (LvStA_05067, KAF1058472.1; 340 aa, - strand): putative NADP-dependent oxidoreductase YfmJ. predicted role: biosynthetic, additional; domain order PKS_ER; EC 1.-.-.-
- LvStA_05068 (KAF1058473.1; 237 aa, - strand): hypothetical protein
- pksN_1 (LvStA_05069, KAF1058474.1; 10181 aa, - strand): Polyketide synthase PksN. predicted role: biosynthetic; domain order PKS_KR - PKS_PP - PKS_KS(Trans-AT-KS) - Trans-AT_docking - ACP - PKS_KS(Trans-AT-KS) - Trans-AT_docking - PKS_DH2 - PKS_KR - cMT - PP-binding - PP-binding - PKS_KS(Trans-AT-KS) - Trans-AT_docking - PKS_DH2 - PKS_PP - PKS_KS(Trans-AT-KS) - Trans-AT_docking - PKS_KR - ACP - PKS_PP - ACP - PKS_KS(Trans-AT-KS) - Trans-AT_docking - PKS_DH2 - PKS_KR - PP-binding - PKS_KS(Trans-AT-KS) - Trans-AT_docking - PKS_DH2 - PKS_KR - PP-binding - PKS_KS(Trans-AT-KS) - Trans-AT_docking - PKS_PP; EC 2.3.1.-
- pksL_1 (LvStA_05070, KAF1058475.1; 3248 aa, - strand): Polyketide synthase PksL. predicted role: biosynthetic; domain order PKS_KS(Trans-AT-KS) - Trans-AT_docking - PKS_DH2 - PKS_KR - PKS_PP - PKS_KS(Trans-AT-KS) - Trans-AT_docking - B - ACP - PKS_KS(Trans-AT-KS) - Trans-AT_docking
- asnB_1 (LvStA_05071, KAF1058476.1; 665 aa, - strand): Asparagine synthetase [glutamine-hydrolyzing] 1. predicted role: biosynthetic, additional; domains GATase_7, Asn_synthase; EC 6.3.5.4
- dltC (LvStA_05072, KAF1058477.1; 80 aa, - strand): D-alanine--poly(phosphoribitol) ligase subunit 2. predicted role: biosynthetic, additional; domain order PP-binding; EC 6.1.1.13
- baeE_1 (LvStA_05073, KAF1058478.1; 1119 aa, - strand): Polyketide biosynthesis protein BaeE. predicted role: biosynthetic; domain order PKS_AT - PKS_AT
- LvStA_05074 (KAF1058479.1; 233 aa, - strand): hypothetical protein
- LvStA_05075 (KAF1058480.1; 239 aa, + strand): hypothetical protein

Assembly line
Module 0 on baeE_1 (PKS modular starter): acyltransferase - enoylreductase
Module 1 on pksL_1 (PKS trans at): ketosynthase - dehydratase - ketoreductase - ACP
Module 2 on pksL_1 (PKS trans at): ketosynthase - branching - branching - ACP
Module 3 on pksL_1, pksN_1 (PKS trans at): ketosynthase - ketoreductase - ACP
Module 4 on pksN_1 (PKS trans at): ketosynthase - ACP
Module 5 on pksN_1 (PKS trans at): ketosynthase - dehydratase - ketoreductase (stereochemistry B) - methyltransferase - methyltransferase - ACP - ACP
Module 6 on pksN_1 (PKS trans at): ketosynthase - dehydratase - ACP
Module 7 on pksN_1 (PKS trans at): ketosynthase - ketoreductase - ACP - ACP - ACP
Module 8 on pksN_1 (PKS trans at): ketosynthase - dehydratase - ketoreductase - ACP
Module 9 on pksN_1 (PKS trans at): ketosynthase - dehydratase - ketoreductase - ACP
Module 10 on pksN_1 (PKS trans at): ketosynthase - A-factor synthase A

References: doi:10.1002/anie.202005711